Organism: Bos taurus
Type: enzyme
EC: 3.1.6.1, 3.1.6.18
General function: Inorganic ion transport and metabolism

Associated metabolites
Calcium

Protein: Arylsulfatase K (gene ARSK, UniProt Q148F3, BMDBP01307)